Ortholog: methylamine---glutamate N-methyltransferase subunit B
KEGG ortholog K22082
Symbol: mgsB
EC: 2.1.1.21

Reactions catalysed
* Methylamine + L-Glutamate <=> Ammonia + N-Methyl-L-glutamate (R01586)

Pathways
* Methane metabolism (map00680)
* Metabolic pathways (map01100)
* Microbial metabolism in diverse environments (map01120)

Functional classification
* Enzymes > 2. Transferases > 2.1  Transferring one-carbon groups > 2.1.1  Methyltransferases > 2.1.1.21  methylamine---glutamate N-methyltransferase

Cross-references
* GO: 0047148

References
* Gruffaz C et al. Genes of the N-methylglutamate pathway are essential for growth of Methylobacterium extorquens DM4 with monomethylamine. Appl Environ Microbiol 80:3541-50 (2014) doi:10.1128/AEM.04160-13
* Latypova E et al. Genetics of the glutamate-mediated methylamine utilization pathway in the facultative methylotrophic beta-proteobacterium Methyloversatilis universalis FAM5. Mol Microbiol 75:426-39 (2010) doi:10.1111/j.1365-2958.2009.06989.x
